D-Glucose 6-phosphate = D-Fructose 6-phosphate ( Pentose phosphate cycle )

Organism: Homo sapiens
Source: INOH (Pathway Commons 12) MI0035703

Steps:

Step 1. Isomerization
D-Fructose 6-phosphate <=> D-Glucose 6-phosphate
Takes place in: cell
Catalyst: GPI
Where:
  D-Glucose 6-phosphate = D-glucopyranose 6-phosphate

Members (1): GPI